Drug: Tussilago farfara flower bud
KEGG drug D09248

[Properties]
* Source: Tussilago farfara
* Component: Stigmasterol, beta-Sitosterol, Rutoside, Hyperin, Saponin, Tannin, L-Phytosterol, Faradiol, Teraxanthin, Parafin

[Efficacy]
* Antitussive, Expectorant

[Classification]
* Risk category of Japanese OTC drugs > Second-class OTC drugs > Crude drugs > Tussilago farfara flower bud
* Traditional Chinese Medicine in Japan > Crude drugs > Drugs for dampness > Cough suppressants and expectorants
* Crude drugs > Dicot plants: asterids > Asteraceae (daisy family)

[Comment]
* Asteraceae (daisy family) Tussilago farfara flower bud

[Cross-references]
* PubChem: 96025928
